AGI-5198
Homo sapiens, Comparative Toxicogenomics Database, MeSH C581156

Effects on cell and tissue processes:
- AGI-5198 inhibits the reaction [[IDH1 protein affects the susceptibility to Tretinoin] which affects granulocyte differentiation], in Blood, Tumor Cells, Cultured (PMID 26951332)
- AGI-5198 inhibits the reaction [[IDH1 protein affects the susceptibility to Tretinoin] which affects granulocyte differentiation], in HL-60 Cells (PMID 26951332)
